# PBX3
Type: protein
Organism: Homo sapiens
Identifier: P40426
Protein name: Pre-B-cell leukemia transcription factor 3

Curated causal relations that act on it:
1. HOXB8 (Homeobox protein Hox-B8) up-regulates the activity of PBX3 by binding.
  Evidence (PMID 11571641; Homo sapiens, acute myeloid leukemia cell): the ability of HoxB8 to heterodimerizes with endogenous Pbx proteins on DNA alters gene transcription in a manner that prevents progression through an intrinsic genetic differentiation program. In conjunction with Pbx, HoxB8 could alter transcription of Pbx target genes by direct or indirect mechanisms.
2. NUP98-HOXA9 (fusion protein) increases the expression of PBX3 by transcriptional regulation (indirect).
  Evidence (PMID 17442773; Homo sapiens): Over 102 cytoplasmic mRNAs were significantly altered in K562 myeloid leukemic cells transduced with NUP98‐HOXA9, 92 being increased and only 10 decreased. PBX3, a member of the PBX family of TALE homeobox genes, is upregulated in both NUP98‐HOXA9–transduced adult and cord blood CD34+ cells (Table 3).
3. TOP2B (DNA topoisomerase 2-beta) increases the expression of PBX3 by transcriptional regulation (indirect).
  Evidence (PMID 24463367; Homo sapiens): While Top2a is essential in proliferating cells and has been linked to DNA replication and chromosome condensation/segregation, Top2b has been clearly indicated in regulating gene expression (e.g. Reln, Dab1, Catna2, Cdh13, Sst, Pbx3, and Epha7) during brain development